Ccr3
Organism: Mus musculus
Protein name: Probable C-C chemokine receptor type 3

Ligands in cell-cell communication lists:
Ccl24 (C-C motif chemokine 24): listed by Baccin 2020, Cain 2020, CellChatDB v2, CellTalkDB, ConnectomeDB2025, Ding 2016, LIANA mouse consensus, NicheNet v1, OmniPath ligrecextra, Skelly 2018, Yuzwa 2016; CCL signalling; secreted signaling; KEGG: mmu04060; inferred from the human pair; stimulation; Chemokine; secreted ligand; curators' verdict: not expressed; PMID 9365122, 12218106, 15207250, 16339911, 10488147, 22633458, 16102831, 10699158, 10733106
Ccl11 (Eotaxin): listed by Baccin 2020, Cain 2020, CellChatDB v2, CellTalkDB, ConnectomeDB2025, LIANA mouse consensus, NicheNet v1, OmniPath ligrecextra, Skelly 2018, Yuzwa 2016; CCL signalling; secreted signaling; KEGG: mmu04060; stimulation; Chemokine; secreted ligand; curators' verdict: not expressed; PMID 8687456, 11892090, 10854442, 15207250, 16339911, 8609214, 8642344, 8676064, 9276730, 9712872, 9169459, 10488147, 12149192, 25450766, 12761559, 24702154, 23597562, 10733106, 29281969, 10706854, 9005985, 10699158, 12218106, 24218476, 9207005, 22633458, 16102831
Ccl28 (C-C motif chemokine 28): listed by Baccin 2020, Cain 2020, CellChatDB v2, CellTalkDB, ConnectomeDB2025, LIANA mouse consensus, NicheNet v1, OmniPath ligrecextra, Skelly 2018, Yuzwa 2016; CCL signalling; secreted signaling; KEGG: mmu04060; inferred from the human pair; stimulation; Chemokine; secreted ligand; curators' verdict: not expressed; PMID 12538707, 10975800, 12964882, 22633458
Ccl5 (C-C motif chemokine 5): listed by Baccin 2020, Cain 2020, CellChatDB v2, CellTalkDB, ConnectomeDB2025, LIANA mouse consensus, NicheNet v1, Skelly 2018, Yuzwa 2016; CCL signalling; secreted signaling; KEGG: mmu04060; inferred from the human pair; Chemokine; secreted ligand; curators' verdict: not expressed; PMID 26249173, 8642344, 9289016
Ccl7 (C-C motif chemokine 7): listed by Baccin 2020, Cain 2020, CellChatDB v2, CellTalkDB, ConnectomeDB2025, NicheNet v1, OmniPath ligrecextra, Skelly 2018, Yuzwa 2016; CCL signalling; secreted signaling; KEGG: mmu04060; inferred from the human pair; stimulation; Chemokine; secreted ligand; curators' verdict: not expressed; PMID 8642344, 11041848, 27956527, 9276730, 8609214, 9169459, 10488147, 12149192, 10854442, 25450766, 12761559, 8676064, 16339911, 9712872, 24702154, 23597562, 10733106, 29281969, 10706854, 9005985, 10699158, 12218106, 24218476, 9207005, 22633458, 16102831
Ccl4 (C-C motif chemokine 4): listed by Baccin 2020, Cain 2020, CellTalkDB, LIANA mouse consensus, NicheNet v1, OmniPath ligrecextra, Skelly 2018, Yuzwa 2016; predicted; stimulation; Chemokine; secreted ligand; curators' verdict: not expressed; PMID 12401480, 7622448, 15240137
Cxcl10 (C-X-C motif chemokine 10): listed by Baccin 2020, Cain 2020, ConnectomeDB2025, LIANA mouse consensus, NicheNet v1, OmniPath ligrecextra, Skelly 2018, Yuzwa 2016; inferred from the human pair; inhibition; Chemokine; secreted ligand; curators' verdict: not expressed; PMID 11110785, 22633458
Cxcl9 (C-X-C motif chemokine 9): listed by Baccin 2020, Cain 2020, CellTalkDB, ConnectomeDB2025, NicheNet v1, OmniPath ligrecextra, Skelly 2018, Yuzwa 2016; inferred from the human pair; inhibition; Chemokine; secreted ligand; curators' verdict: not expressed; PMID 15802529, 11110785, 22633458
Ccl26: listed by Baccin 2020, Cain 2020, CellChatDB v2, CellTalkDB, NicheNet v1, Skelly 2018, Yuzwa 2016; CCL signalling; secreted signaling; KEGG: mmu04060; Chemokine; secreted ligand; curators' verdict: not expressed; PMID 29051319, 10488147, 15207250, 16339911
Ccl3 (C-C motif chemokine 3): listed by Baccin 2020, Cain 2020, CellTalkDB, ConnectomeDB2025, NicheNet v1, OmniPath ligrecextra, Yuzwa 2016; predicted; stimulation; Chemokine; secreted ligand; curators' verdict: not expressed; PMID 9139699, 7594543, 7622448, 22633458, 11449371, 24218476
Ccl2 (C-C motif chemokine 2): listed by Cain 2020, ConnectomeDB2025, LIANA mouse consensus, NicheNet v1, Skelly 2018, Yuzwa 2016; inferred from the human pair; PMID 15207250
Ccl8 (C-C motif chemokine 8): listed by Cain 2020, CellTalkDB, ConnectomeDB2025, NicheNet v1, Yuzwa 2016; inferred from the human pair; PMID 29281969, 9005985
Ccl12 (C-C motif chemokine 12): listed by Baccin 2020, LIANA mouse consensus, NicheNet v1, OmniPath ligrecextra; stimulation; Chemokine; secreted ligand; curators' verdict: not expressed; PMID 8642344, 15207250
Cxcl11 (C-X-C motif chemokine 11): listed by Baccin 2020, NicheNet v1, Skelly 2018, Yuzwa 2016; other ligand; curators' verdict: not expressed; PMID 11110785
Ccl27b: listed by CellChatDB v2, LIANA mouse consensus; CCL signalling; secreted signaling; KEGG: mmu04060
Ccl6 (C-C motif chemokine 6): listed by Baccin 2020, CellChatDB v2; CCL signalling; secreted signaling; KEGG: mmu04060; Chemokine; secreted ligand; curators' verdict: not expressed
Gm13306: listed by LIANA mouse consensus, NicheNet v1; predicted
A0A0R4J0X6: listed by OmniPath ligrecextra; stimulation
Agt (Angiotensinogen): listed by NicheNet v1; predicted
Anxa1 (Annexin A1): listed by NicheNet v1; predicted
Apln (Apelin): listed by NicheNet v1; predicted
App (Amyloid-beta precursor protein): listed by NicheNet v1; predicted
C3 (Complement C3): listed by NicheNet v1; predicted
CCL13: listed by Yuzwa 2016
CCL14: listed by Yuzwa 2016
CCL15: listed by Yuzwa 2016
CCL3L1: listed by Yuzwa 2016
CCL3L3: listed by Yuzwa 2016
Ccl19 (C-C motif chemokine 19): listed by NicheNet v1; predicted
Ccl20 (C-C motif chemokine 20): listed by NicheNet v1; predicted
Ccl21a (C-C motif chemokine 21a): listed by NicheNet v1; predicted
Ccl25 (C-C motif chemokine 25): listed by NicheNet v1; predicted
Ccl27 (C-C motif chemokine 27): listed by OmniPath ligrecextra; stimulation
Ccl27a: listed by CellChatDB v2; CCL signalling; secreted signaling; KEGG: mmu04060
Cort (Cortistatin): listed by NicheNet v1; predicted
Cxcl1 (Growth-regulated alpha protein): listed by NicheNet v1; predicted
Cxcl12 (Stromal cell-derived factor 1): listed by NicheNet v1; predicted
Cxcl13 (C-X-C motif chemokine 13): listed by NicheNet v1; predicted
Cxcl16 (C-X-C motif chemokine 16): listed by NicheNet v1; predicted
Cxcl2 (C-X-C motif chemokine 2): listed by NicheNet v1; predicted
Cxcl5 (C-X-C motif chemokine 5): listed by NicheNet v1; predicted
F8VQM2: listed by OmniPath ligrecextra; stimulation; PMID 15207250, 10488147, 22633458, 16102831, 16339911, 10699158
Gal (Galanin peptides): listed by NicheNet v1; predicted
Gm2506: listed by LIANA mouse consensus
Hc: listed by NicheNet v1; predicted
Hebp1 (Heme-binding protein 1): listed by NicheNet v1; predicted
Insl5 (Insulin-like peptide INSL5): listed by NicheNet v1; predicted
Kng1 (Kininogen-1): listed by NicheNet v1; predicted
LOC100861978: listed by LIANA mouse consensus
Nms (Neuromedin-S): listed by NicheNet v1; predicted
Nmu (Neuromedin-U): listed by NicheNet v1; predicted
Npb (Neuropeptide B): listed by NicheNet v1; predicted
Npw: listed by NicheNet v1; predicted
Npy (Pro-neuropeptide Y): listed by NicheNet v1; predicted
Pdyn (Proenkephalin-B): listed by NicheNet v1; predicted
Penk (Proenkephalin-A): listed by NicheNet v1; predicted
Pf4 (Platelet factor 4): listed by NicheNet v1; predicted
Pmch (Pro-MCH): listed by NicheNet v1; predicted
Pnoc (Prepronociceptin): listed by NicheNet v1; predicted
Pomc (Pro-opiomelanocortin): listed by NicheNet v1; predicted
Ppbp: listed by NicheNet v1; predicted
Ppy (Pancreatic polypeptide prohormone): listed by NicheNet v1; predicted
Pyy (Peptide YY): listed by NicheNet v1; predicted
Rln3 (Relaxin-3): listed by NicheNet v1; predicted
Saa1 (Serum amyloid A-1 protein): listed by NicheNet v1; predicted
Sst (Somatostatin): listed by NicheNet v1; predicted